Sugar-Phosphate (cpd28200) in ModelSEED biochemistry

Synonyms: a phospho sugar; a sugar phosphate

MetaCyc Sugar-Phosphate

Formed in:
- Protein-3-phospho-L-histidines + Sugar <=> Protein-Histidines + Sugar-Phosphate (rxn17677, EC 2.7.1.69)
- Sugar-Phosphate [inside] <=> Sugar-Phosphate [outside] (rxn58688)
Consumed in:
- H2O + Sugar-Phosphate <=> Phosphate + Sugar (rxn27258, EC 3.1.3.23)